MNXR201559: reaction in the MetaNetX namespace

Reaction: L-xylulose (MNXM1371095) = L-xylopyranose (MNXM59593)
Mass and charge balanced.
Compounds:
- L-xylulose (MNXM1371095; chebi:17399), C5H10O5, charge 0, SMILES O=C(CO)[C@H](O)[C@@H](O)CO
- L-xylopyranose (MNXM59593; chebi:59275), C5H10O5, charge 0, SMILES OC1OC[C@H](O)[C@@H](O)[C@@H]1O

The same reaction in each source database:
- Rhea 71251: L-xylopyranose = L-xylulose
